Curated chemical-gene interactions, Comparative Toxicogenomics Database
Organism: organism not stated

The compound results in increased activity of protein:
- PPARD (PMID 21159610)

Interactions in context:
- the compound binds to and results in increased activity of PPARD protein (PMID 18622026, 19748995, 22473992)

Compound: (4-(((2-(3-fluoro-4-(trifluoromethyl)phenyl)-4-methyl-1,3-thiazol-5-yl)methyl)sulfanyl)-2-methylphenoxy)acetic acid (MeSH C479979)
